Reaction: hydrogencarbonate (MNXM1094693) [side 1] + H(+) (MNXM1) [side 1] + ADP (MNXM40333) [side 1] + phosphate (MNXM9) [side 1] = hydrogencarbonate (MNXM1094693) [side 2] + ATP (MNXM3) [side 1] + H2O (WATER) [side 1]
Mass and charge balanced. Transport between compartments.
Compounds:
- hydrogencarbonate (MNXM1094693; chebi:17544), CHO3, charge -1, SMILES [H]OC(=O)[O-]
- H(+) (MNXM1; mnx:PROTON), H, charge 1, SMILES [H+]
- ADP (MNXM40333; chebi:456216), C10H12N5O10P2, charge -3, SMILES NC1=NC=NC2=C1N=CN2[C@@H]1O[C@H](COP(=O)([O-])OP(=O)([O-])[O-])[C@@H](O)[C@H]1O
- phosphate (MNXM9; chebi:43474), HO4P, charge -2, SMILES [H]OP(=O)([O-])[O-]
- ATP (MNXM3; chebi:30616), C10H12N5O13P3, charge -4, SMILES NC1=NC=NC2=C1N=CN2[C@@H]1O[C@H](COP(=O)([O-])OP(=O)([O-])OP(=O)([O-])[O-])[C@@H](O)[C@H]1O
- H2O (WATER; mnx:WATER), H2O, charge 0, SMILES [H]O[H]

The same reaction in each source database:
- BiGG: ADP C10H12N5O10P2 [cytosol] + H+ [cytosol] + Bicarbonate [cytosol] + Phosphate [cytosol] = ATP C10H12N5O13P3 [cytosol] + H2O H2O [cytosol] + Bicarbonate [periplasm]
- BiGG: ADP C10H12N5O10P2 [cytosol] + H+ [cytosol] + Bicarbonate [cytosol] + Phosphate [cytosol] = ATP C10H12N5O13P3 [cytosol] + H2O H2O [cytosol] + Bicarbonate [extracellular]
- MetaCyc: hydrogen carbonate [outside] + ATP [inside] + H2O [inside] => hydrogen carbonate [inside] + ADP [inside] + phosphate [inside] + H+ [inside]
- VMH: Water [cytosol] + ATP [cytosol] + Bicarbonate [extracellular] => h [cytosol] + ADP [cytosol] + hydrogenphosphate [cytosol] + Bicarbonate [cytosol]
- VMH: Water [cytosol] + ATP [cytosol] + Bicarbonate [periplasm] => h [cytosol] + ADP [cytosol] + hydrogenphosphate [cytosol] + Bicarbonate [cytosol]

Names: Bicarbonate transport via ABC system (periplasm); Bicarbonate transport via ABC
EC numbers: 7.3.2
Source identifiers: BiGG BCT1_syn, BiGG HCO3abc, MetaCyc RXN2PN3-5, VMH HCO3abc, VMH HCO3abcpp
MetaNetX MNXR96227
